Organism: Brucella melitensis biotype 1 (strain ATCC 23456 / CCUG 17765 / NCTC 10094 / 16M)

Member: Acyl carrier protein AcpXL, gene acpXL (BMEI1111), UniProt P63450
  Location: Cytoplasm
  Function: Carrier of the growing fatty acid chain in fatty acid biosynthesis. Is involved in the transfer of long hydroxylated fatty acids to lipid A (By similarity).

Pathway: KDO(2)-lipid A biosynthesis (glycolipid biosynthesis) in Brucella melitensis biotype 1 (strain ATCC 23456 / CCUG 17765 / NCTC 10094 / 16M).
